GPD1L (Glycerol-3-phosphate dehydrogenase 1-like protein, Q8N335), Homo sapiens

Lipid metabolism enzyme curated in SwissLipids (SLP:000000146). Curated reactions: 1.

- sn-glycerol 3-phosphate + NAD+ => glycerone phosphate + H+ + NADH [RHEA:11093]